MNXR195406: O16 anitgen (x4) ligase (periplasm)

Reaction: (O16 antigen)x4 undecaprenyl diphosphate + Core oligosaccharide lipid A = undecaprenyl diphosphate + (O16 antigen)x4 core oligosaccharide lipid A
Not balanced or not checked.
Compounds:
- (O16 antigen)x4 undecaprenyl diphosphate (MNXM1137685; biggM:o16a4und), C191H310N4O107P2, charge -2, SMILES CC(=O)NC1C(OC2C(OCC3OC(OC4C(O)C(C)OC(OC5C(O)C(COC6OC(CO)C(O)C(O)C6O)OC(OC6C(OCC7OC(OC8C(O)C(C)OC(OC9C(O)C(COC%10OC(CO)C(O)C(O)C%10O)OC(OC%10C(OCC%11OC(OC%12C(O)C(C)OC(OC%13C(O)C(COC%14OC(CO)C(O)C(O)C%14O)OC(OP(=O)([O-])OP(=O)([O-])OCC=C(C)CCC=C(C)CCC=C(C)CCC=C(C)CCC=C(C)CCC=C(C)CCC=C(C)CCC=C(C)CCC=C(C)CCC=C(C)CCC=C(C)C)C%13NC(C)=O)C%12OC(C)=O)C(O)C(O)C%11O)OC(C(O)CO)C%10O)C9NC(C)=O)C8OC(C)=O)C(O)C(O)C7O)OC(C(O)CO)C6O)C5NC(C)=O)C4OC(C)=O)C(O)C(O)C3O)OC(C(O)CO)C2O)OC(COC2OC(CO)C(O)C(O)C2O)C(O)C1OC1OC(C)C(O)C(OC2OC(COC3OC(C(O)CO)C(O)C3O)C(O)C(O)C2O)C1OC(C)=O
- Core oligosaccharide lipid A (MNXM47647; biggM:colipa), C176H307N2O100P4, charge -7, SMILES CCCCCCCCCCCCCC(=O)OC(CCCCCCCCCCC)CC(=O)OC1C(NC(=O)CC(CCCCCCCCCCC)OC(=O)CCCCCCCCCCC)C(OCC2OC(OP(=O)([O-])O)C(NC(=O)CC(O)CCCCCCCCCCC)C(OC(=O)CC(O)CCCCCCCCCCC)C2O)OC(COC2(C(=O)[O-])CC(OC3(C(=O)[O-])CC(OC4(C(=O)[O-])CC(O)C(O)C(C(O)CO)O4)C(OC4OC(C)C(O)C(O)C4O)C(C(O)CO)O3)C(OC3OC(C(O)CO)C(OP(=O)([O-])O)C(OC4OC(C(O)COC5OC(C(O)CO)C(O)C(O)C5O)C(OP(=O)([O-])O)C(OC5OC(COC6OC(CO)C(O)C(O)C6O)C(O)C(OC6OC(CO)C(O)C(O)C6OC6OC(COC7OC(C(O)CO)C(O)C(O)C7O)C(O)C(O)C6O)C5O)C4O)C3O)C(C(O)CO)O2)C1OP(=O)([O-])O
- undecaprenyl diphosphate (MNXM1364680; chebi:53042), C55H92O7P2, charge 0, SMILES CC(C)=CCCC(C)=CCCC(C)=CCCC(C)=CCCC(C)=CCCC(C)=CCCC(C)=CCCC(C)=CCCC(C)=CCCC(C)=CCCC(C)=CCOP(=O)(O)OP(=O)(O)O
- (O16 antigen)x4 core oligosaccharide lipid A (MNXM1372383; biggM:o16a4colipa)

The same reaction in each source database:
- BiGG O16A4Lpp (O16 anitgen (x4) ligase (periplasm)): H+ + (O16 antigen)x4 core oligosaccharide lipid A + Undecaprenyl diphosphate = Core oligosaccharide lipid A + (O16 antigen)x4 undecaprenyl diphosphate
